DDX19B: innate immunity interactions
Curated in InnateDB. Organism: Homo sapiens.

APP interacts with DDX19B (physical association). protein array, PMID 21832049
IKBKG interacts with DDX19B (physical association). protein array, PMID 20098747